HCG2039726, isoform CRA_f (gene UGT1A10, UniProt Q5DT02, HMDBP09238, locus 2q37); also called SubName: UDP glycosyltransferase 1 family polypeptide A10

Organism: Homo sapiens
Type: enzyme
General function: Involved in transferase activity, transferring hexosyl groups
Domains: UDPGT (PF00201)

Associated metabolites:
2-Methoxyestrone; Androsterone; Bilirubin; Estrone; Estradiol; Estriol; Testosterone; Uridine 5'-diphosphate; 2-Methoxyestradiol; Etiocholanolone; 3-Methoxy-4-hydroxyphenylglycol glucuronide; Valproic acid glucuronide; Uridine diphosphate glucuronic acid; Cotinine glucuronide; trans-3-Hydroxycotinine glucuronide; Nicotine glucuronide; all-trans-Retinoic acid; Isovalerylglucuronide; Lithocholate 3-O-glucuronide; Cholic acid glucuronide; Glycochenodeoxycholic acid 3-glucuronide; Deoxycholic acid 3-glucuronide; Androsterone glucuronide; Testosterone sulfate; Retinoyl b-glucuronide; Testosterone glucuronide; Bilirubin diglucuronide; 2-Methoxyestrone 3-glucuronide; Estrone glucuronide; Etiocholanolone glucuronide; Codeine; 5-alpha-Dihydrotestosterone glucuronide; 17-beta-Estradiol-3-glucuronide; 2-Methoxy-estradiol-17b 3-glucuronide; Estriol-16-Glucuronide; 1-Salicylate glucuronide; 4-Hydroxyandrostenedione glucuronide; 17-beta-Estradiol glucuronide; Pregnanediol 3-O-glucuronide; Indoxyl glucuronide; Cortolone-3-glucuronide; 3,17-Androstanediol glucuronide; 17-alpha-Estradiol-3-glucuronide; Phenethylamine glucuronide; Benzoyl glucuronide (Benzoic acid); Thyroxine glucuronide; Dehydroisoandrosterone 3-glucuronide; Tyramine glucuronide; Dopamine glucuronide; Cholesterol glucuronide; Palmitoyl glucuronide; Bilirubin glucuronide; Estriol-17-glucuronide; Ketoprofen glucuronide; Estriol-3-glucuronide; Epinephrine glucuronide; 6-Dehydrotestosterone glucuronide; 11-Oxo-androsterone glucuronide; 3-alpha-Androstanediol glucuronide; Retinyl beta-glucuronide; Dextrorphan O-glucuronide; 25-Hydroxyvitamin D2-25-glucuronide; Ibuprofen glucuronide; Vitamin D2 3-glucuronide; Aldosterone 18-glucuronide; Triiodothyronine glucuronide; Octanoylglucuronide; Dehydroepiandrosterone 3-glucuronide; 2-Phenylethanol glucuronide; 11-beta-Hydroxyandrosterone-3-glucuronide; 3-alpha,20-alpha-Dihydroxy-5-beta-pregnane 3-glucuronide; 15-Hydroxynorandrostene-3,17-dione glucuronide; Cholestane-3,7,12,25-tetrol-3-glucuronide; Estriol 3-sulfate 16-glucuronide; Tetrahydroaldosterone-3-glucuronide; 17-Hydroxyandrostane-3-glucuronide; 25-Hydroxyvitamin D2 25-(beta-glucuronide); (23S)-23,25-dihdroxy-24-oxovitamine D3 23-(beta-glucuronide); 6-Hydroxy-5-methoxyindole glucuronide; 5-Hydroxy-6-methoxyindole glucuronide; 11-Hydroxyprogesterone 11-glucuronide; 3-alpha-hydroxy-5-alpha-androstane-17-one 3-D-glucuronide

Gene Ontology:
Function: transferase activity; transferase activity, transferring glycosyl groups; catalytic activity; transferase activity, transferring hexosyl groups
Process: metabolic process

References:
PMID 14672974